EC 3.2.1.4: cellulase (BRENDA) (part 17 of 49)
Reaction: endohydrolysis of (1->4)-beta-D-glucosidic linkages in cellulose, lichenin and cereal beta-D-glucans

Inhibitors (-) (continued):
- lignin (at 45°C, lignin derived from acid hydrolyzed liquid hot water pretreated bagasse completely adsorbes cellulolytic enzymes from Trichoderma reesei within 90 min, while lignin derived from enzyme hydrolyzed liquid hot water pretreated bagasse adsorbes only 60% of Trichoderma reesei endoglucanase, exoglucanase and beta-glucosidase activities, overview. At 30°C, adsorption of all of the enzymes is minimal and enzyme hydrolysis at 30°C approaches that at 45°C after 168 h. Simultaneous saccharification and fermentation (SSF) and consolidated bioprocessing (CBP), both carried out at 30-32°C, offer viable options for mitigating lignin-derived inhibition effects. Method overview. Specific surface area and surface characteristics of lignocellulose particles); Trichoderma reesei [Zanchetta 2018]
- linear alkyl benzene sulfonate (LAS); Staphylotrichum coccosporum [Koga 2008]
- mercaptoethanol; Bacillus subtilis [Aa 1994]
- mercaptoethanol (1 mM, slight inhibition); Fusarium verticillioides [Matsumoto 1974]
- methanol; uncultured bacterium [Khalili Ghadikolaei 2018]
- methanol (30% v/v, 62% loss of activity); unidentified microorganism [Voget 2006]
- methanol (5%, 26.5% inhibition of activity with carboxymethyl cellulose, 13.5% inhibition of xylanase activity, fusion enzyme (EG-M-Xyn) of endoglucanase (cellulase) from Teleogryllus emma and xylanase from Thermomyces lanuginosus); Teleogryllus emma [Chen 2018b]
- methylcellulose (poor inhibitor of carboxymethylcellulase activity of enzyme form E3a, E3b and E4); Trichoderma koningii [Wood 1978]
- Mg2+; Streptomyces albaduncus, Thermochaetoides thermophila, Trichoderma longibrachiatum, Bispora sp. MEY-1, Thermothelomyces thermophilus, uncultured microorganism [Harchand 1997, Li 2003a, Saad 2004, Luo 2010, Roy 1990, Cheng 2016]
- Mg2+ (1 mM, 54% residual activity); Thermothelomyces thermophilus [Phadtare 2017]
- Mg2+ (10 mM, 12% residual activity); Thermochaetoides thermophila [Li 2003b]
- Mg2+ (10 mM, 86% residual activity); Alicyclobacillus vulcanalis [Boyce 2015]
- Mg2+ (2 mM, slight inhibition); Fusarium verticillioides [Matsumoto 1974]
- Mg2+ (31% inhibition at 1 mM); Bacillus sp. (in: Bacteria) [Kim 2005]
- Mg2+ (5 mM, 2.3fold activation of activity with carboxymethyl cellulose, 6.5% inhibition of xylanase activity, fusion enzyme (EG-M-Xyn) of endoglucanase (cellulase) from Teleogryllus emma and xylanase from Thermomyces lanuginosus); Teleogryllus emma [Chen 2018b]
- Mg2+ (5 mM, 44% residual activity); Bacillus sp. (in: Bacteria) [Zhang 2012]
- Mg2+ (5 mM, 51% loss of activity, substrate: xylan; 5 mM, 64.5% loss of activity, substrate: carboxymethyl cellulose; 6% inhibition at 1 mM, 64.5% inhibition at 5 mM); Thermochaetoides thermophila [Hua 2018]
- Mg2+ (5 mM, 62% residual activity); Paenibacillus sp. M33 [Kanchanadumkerng 2017]
- Mg2+ (8.1% inhibition at 5 mM); uncultured archaeon [Suleiman 2019]
- Mg2+ (above 10 mM); Brassica napus [Molhoj 2001]
- Mg2+ (slight inhibition); Gloeophyllum trabeum [Berto 2019]
- Mg2+ (slight inhibition of endoglucanase E2 activity); Thermobifida fusca [Robson 1989]
- Mg2+ (weak inhibition); Robillarda sp. [Yoshigi 1988]
- MgCl2 (5 mM, 52% residual activity); Bacillus mycoides [Balasubramanian 2012]
- Mn2+; Bacillus subtilis, Dolabella auricularia, Thermochaetoides thermophila, Bacillus sp. (in: Bacteria), Marinobacter sp., Bispora sp. MEY-1 [Aa 1994, Anzai 1984, Li 2003a, Mawadza 2000, Shanmughapriya 2009, Luo 2010]
- Mn2+ (1 mM MnCl2, 18% inhibition); Populus x canadensis [Ohmiya 1995]
- Mn2+ (1 mM, 46% residual activity); Thermochaetoides thermophila [Li 2003b]
- Mn2+ (1 mM, 59% residual activity); Humicola insolens [Xu 2015b]
- Mn2+ (1 mM, represses the enzyme activity up to 40%); Thermotoga petrophila [Ul Haq 2015]
- Mn2+ (10 mM, 57% residual activity); Aspergillus terreus [Segato 2017]
- Mn2+ (2 mM, less than 50% of initial activity); Paenibacillus sp. X4 [Lee 2018]
- Mn2+ (5 mM, 20% inhibition); unidentified microorganism [Voget 2006]
- Mn2+ (5 mM, 28% residual activity); Paenibacillus sp. M33 [Kanchanadumkerng 2017]
- Mn2+ (5 mM, 44% of initial activity); Aspergillus fischeri [Liu 2015]
- Mn2+ (5 mM, 60% of initial activity); Paenibacillus sp. Y2 [Lee 2017]
- Mn2+ (5 mM, 77% residual activity); Bacillus vallismortis [Gaur 2015]
- Mn2+ (5 mM, 82.5% residual activity, 50%, 48 h, crude enzyme preparation); Gracilibacillus sp. [Yu 2015]
- Mn2+ (5 mM, about 30% inhibition); Catharanthus roseus [Sanwal 1999]
- Mn2+ (51% inhibition); Stachybotrys chartarum [You 2016]
- Mn2+ (54% inhibition at 0.1 mM, 71% inhibition at 1 mM); Bacillus sp. (in: Bacteria) [Kim 2005]
- Mn2+ (59.3% inhibition at 5 mM); uncultured archaeon [Suleiman 2019]
- Mn2+ (above 5 mM); Gymnascella citrina [Jabbar 2008]
- Mn2+ (slight inhibition); Bacillus licheniformis [de Araujo 2019]
- Mn2+ (strong inhibition); Aspergillus niger, Thermothelomyces thermophilus [Rawat 2015, Berto 2019]
- MnCl2 (5 mM, 67% loss of activity); Bacillus amyloliquefaciens [Lee 2008]
- Monoiodoacetic acid (1 mM, 10% inhibition); Lysobacter sp. [Ogura 2006]
- N-bromosuccinimide; Aspergillus niger, Robillarda sp., Fusarium verticillioides, Bacillus sp. (in: Bacteria) [Yoshigi 1988, Uziie 1987, Matsumoto 1974, Akiba 1995, Mawadza 2000]
- N-bromosuccinimide (0.001 mM, complete inactivation); Dolabella auricularia [Anzai 1984]
- N-bromosuccinimide (1 mM, 35% residual activity); Ganoderma lucidum [Manavalan 2015]
- N-bromosuccinimide (1 mM, 90% inhibition); Niallia circulans [Hakamada 2002]
- N-bromosuccinimide (1 mM, 99% inhibition); Lysobacter sp. [Ogura 2006]
- N-bromosuccinimide (5 mM, 56% loss of activity); Bacillus amyloliquefaciens [Lee 2008]
- n-hexane; uncultured bacterium [Khalili Ghadikolaei 2018]
- Na+; Trichoderma longibrachiatum, Trichoderma atroviride [Saad 2004, Huang 2017]
- Na+ (23% inhibition at 5 mM); Aspergillus tubingensis [Prajapati 2018]
- Na+ (5 mM, 1.3fold activation of activity with carboxymethyl cellulose, 6% inhibition of xylanase activity, fusion enzyme (EG-M-Xyn) of endoglucanase (cellulase) from Teleogryllus emma and xylanase from Thermomyces lanuginosus); Teleogryllus emma [Chen 2018b]
- Na+ (5 mM, 65% of initial activity); Aspergillus fischeri [Liu 2015]
- Na+ (slight inhibition); Gloeophyllum trabeum, Thermothelomyces thermophilus [Berto 2019]
- NaCl (5 mM, 84% residual activity); Paenibacillus sp. M33 [Kanchanadumkerng 2017]
- NaCl (7.1% inhibition at 5 mM); uncultured archaeon [Suleiman 2019]
- NaCN; Thermomyces lanuginosus [Olutiola 1982]
- NaN3 (0.1%, 45.2% inhibition of activity with carboxymethyl cellulose, 12.25% inhibition of xylanase activity, fusion enzyme (EG-M-Xyn) of endoglucanase (cellulase) from Teleogryllus emma and xylanase from Thermomyces lanuginosus); Teleogryllus emma [Chen 2018b]
- NEM; Ruminococcus albus [Watanabe 1992]
- NEM 70% inhibition of cellulase 4.5 at 10 mM, no effect on cellulase 4.8; Phaseolus vulgaris [Lew 1974]
- NH4+; Thermochaetoides thermophila, Thermothelomyces thermophilus [Li 2003a, Roy 1990]
- NH4+ (1 mM, 84% of initial activity); Mycothermus thermophilus [Silva 2013]
- NH4+ (10 mM, 9% residual activity); Thermochaetoides thermophila [Li 2003b]
- NH4+ (5 mM, 10% inhibition); Catharanthus roseus [Sanwal 1999]
- Ni2+; Bispora sp. MEY-1, uncultured microorganism [Luo 2010, Cheng 2016]
- Ni2+ (1 mM NiCl2, 68% inhibition); Bacillus sp. (in: Bacteria) [Fukumori 1985]
- Ni2+ (1 mM, 27% residual activity); Bacillus subtilis [Zafar 2014]
- Ni2+ (12.1% inhibition at 10 mM); Volvariella volvacea [Li 2018c]
- Ni2+ (5 mM, 52% residual activity); Bacillus sp. (in: Bacteria) [Zhang 2012]
- Ni2+ (5 mM, no residual activity); Thermosipho sp. LD-2008 [Dipasquale 2014]
- Ni2+ (activates 8% at 2 mM, inhibits 8% at 10 mM); Thermochaetoides thermophila [Li 2018b]
- Ni2+ (slight inhibition); Bacillus licheniformis, uncultured bacterium [de Araujo 2019, Zhao 2021]
- NiCl2 (5 mM, 40% loss of activity); Bacillus amyloliquefaciens [Lee 2008]
- NiCl2 (5 mM, 48% residual activity); Bacillus mycoides [Balasubramanian 2012]
- o-phenanthroline (1 mM, 75% inhibition); Lysobacter sp. [Ogura 2006]
- p-chloromercuribenzoate (0.01 mM, 20% inhibition); Lysobacter sp. [Ogura 2006]
- Pb(CH3COO)2 (34% inhibition at 1 mM); Bacillus sp. (in: Bacteria) [Kim 2005]
- Pb2+; Bacillus subtilis, Irpex lacteus, Rhizopus arrhizus, Bispora sp. MEY-1, Thermochaetoides thermophila [Au 1987, Kanda 1976, Murashima 2002, Luo 2010, Li 2018b]
- Pb2+ (1 mM Pb(CH3COO)-, 36% inhibition); Bacillus sp. (in: Bacteria) [Fukumori 1985]
- Pb2+ (1 mM, 30% residual activity); Thermothelomyces thermophilus [Phadtare 2017]
- Pb2+ (14.9% inhibition at 1 mM); Pseudoalteromonas sp. DY3 [Basit 2018]
- Pb2+ (2 mM, slight inhibition); Fusarium verticillioides [Matsumoto 1974]
- Pb2+ (5 mM, 56% of initial activity); Aspergillus fischeri [Liu 2015]
- Pb2+ (5 mM, 9% residual activity); Thermosipho sp. LD-2008 [Dipasquale 2014]
- Pb2+ (65% inhibition at 10 mM); Rhodococcus sp. [Zeng 2018]
- Pb2+ (no remaining activity; no remaining activity); Phialophora sp. CGMCC 3328 [Zhao 2012]
- Pb2+ (slight inhibition); uncultured bacterium [Zhao 2018]
- PbCl2 (5 mM, 37% loss of activity); Bacillus amyloliquefaciens [Lee 2008]
- PCMB; Thermomyces lanuginosus, Bacillus cellulyticus K-12, Ruminococcus albus, Acetivibrio thermocellus [Olutiola 1982, Lee 1999, Watanabe 1992, Romaniec 1992]
- PCMB (0.4 M, 60% inhibition); Niallia circulans [Kim 1995]
- PCMB 0.1 mM, 90% loss of activity of cellulase 4.5, 50% loss of activity of cellulase 4.8; Phaseolus vulgaris [Lew 1974]
- phenylmercuric ion; Penicillium chrysogenum [Eriksson 1968]
- Phenylmethyl sulfonylfluoride (1 mM, 30% residual activity); Bacillus pumilus [Balasubramanian 2014]
- phenylmethylsulfonyl fluoride (1 mM, 60% residual activity); Thermothelomyces thermophilus [Phadtare 2017]
- phenylmethylsulfonyl fluoride (10 mM, 18.1% residual activity); Haloarcula sp. [Li 2013a]
- PMSF (1 mM, 89% inhibition); Lysobacter sp. [Ogura 2006]
- PMSF (46.7% at 5 mM); uncultured bacterium [Khalili Ghadikolaei 2018]
- PMSF (5 mM, 10.1% residual activity, 50%, 48 h, crude enzyme preparation); Gracilibacillus sp. [Yu 2015]
- SDS; Bacillus subtilis, Niallia circulans, Acetivibrio thermocellus, Bispora sp. MEY-1, uncultured microorganism [Aa 1994, Kim 1995, Romaniec 1992, Luo 2010, Cheng 2016]
- SDS (0.1%, 56% residual activity); Thermothelomyces thermophilus [Phadtare 2017]
- SDS (0.25 mM, complete inactivation); Dolabella auricularia [Anzai 1984]
- SDS (0.4%, 10% of initial activity); Citrobacter farmeri [Bai 2016]
- SDS (0.5%, 60% residual activity); Paenibacillus sp. M33 [Kanchanadumkerng 2017]
- SDS (1% v/v, almost complete loss of activity); unidentified microorganism [Voget 2006]
- SDS (1%, 12% of initial activity); Paenibacillus sp. Y2 [Lee 2017]
- SDS (10 mM and 5 mM); Bacillus subtilis [Ma 2020]
- SDS (10 mM, 35% remaining activity; 10 mM, 54% remaining activity); Phialophora sp. CGMCC 3328 [Zhao 2012]
- SDS (10 mM, 49.2% residual activity); Haloarcula sp. [Li 2013a]
- SDS (10 mM, 98% inhibition); Bacillus cellulyticus K-12 [Lee 1999]
- SDS (42% inhibition at 5%); Aspergillus tubingensis [Prajapati 2018]
- SDS (52.1% inhibition at 1%); Volvariella volvacea [Li 2018c]
- SDS (66% inhibition); uncultured microorganism [Feng 2007]
- SDS (78% inhibition); Bacillus sp. (in: Bacteria) [Saleem 2008]
- SDS (complete inhibition at 0.1%); uncultured bacterium [Khalili Ghadikolaei 2018]
- SDS (pH 6.0, 55°C, 30 min. 1 mM, 95.3% residual activity. 10 mM, 70% residual activity. 100 mM, 50% residual activity); uncultured bacterium [Zhao 2021]
- SDS (strong inhibition); uncultured bacterium [Zhao 2018]
- Sn2+; Bacillus subtilis [Au 1987]
- Sn2+ (2 mM); Aspergillus niger [Akiba 1995]
- sodium dodecyl benzene sulfonate; Beltraniella portoricensis [Baba 2005]
- sodium dodecylsulfate (1 mM, 76% residual activity); Humicola insolens [Xu 2015b]
- sodium dodecylsulfate (1%, 32% residual activity); Bacillus pumilus [Balasubramanian 2014]
- sodium dodecylsulfate (1%, 73% residual activity); Bacillus mycoides [Balasubramanian 2012]
- sodium dodecylsulfate (5 mM, 5% of initial activity); Aspergillus fischeri [Liu 2015]
- sodium dodecylsulfate (7% residual activity); Bacillus subtilis [Zafar 2014]
- sodium hypochlorite; Beltraniella portoricensis, Staphylotrichum coccosporum [Baba 2005, Koga 2008]
- sodium picryl sulfate (2 mM, cellulase I); Fusarium verticillioides [Matsumoto 1974]
- SrCl2 (5 mM, 36% loss of activity); Bacillus amyloliquefaciens [Lee 2008]
- starch (inhibits hydrolysis of glucan); Bacillus licheniformis [Ximenes 2010]
- syringaldehyde; Bacillus licheniformis [Ximenes 2010]
- Tannic acid; Trichoderma reesei [Ximenes 2011]
- Teepol (detergent, 0.1%, 80% inhibition); Catharanthus roseus [Sanwal 1999]
- Ti4+ (10 mM and 5 mM); Bacillus subtilis [Ma 2020]
- Toluene; uncultured bacterium [Khalili Ghadikolaei 2018]
- trans-cinnamic acid; Bacillus licheniformis [Ximenes 2010]
- Tris (Tris almost completely suppresses CtCel9Q hydrolase activity, a Tris molecule is bound to three catalytic residues of CtCel9Q and occupies subsite -1 of the CtCel9Q active-site cleft, enzyme mutant crystal structure analysis, overview); Acetivibrio thermocellus [Jeng 2019]
- Triton X-100 (0.5%, 73% residual activity); Paenibacillus sp. M33 [Kanchanadumkerng 2017]
- Triton X-100 (10%, 20% of initial activity); Citrobacter farmeri [Bai 2016]
- Triton X-100 (19.7% inhibition at 5%); Aspergillus tubingensis [Prajapati 2018]
- Triton X-100 (slight inhibition); uncultured bacterium [Zhao 2018]
- Tween 20 (31% inhibition at 20%); uncultured bacterium [Khalili Ghadikolaei 2018]
- Tween-20 (1%, 79% residual activity); Bacillus mycoides [Balasubramanian 2012]
- Urea (10 mM, 45% residual activity); Bacillus mycoides [Balasubramanian 2012]
- Urea (82.3% inhibition at 10%, 42.3% at 7%, and 24.3 at 5%); uncultured bacterium [Khalili Ghadikolaei 2018]
- Urea (9.7% inhibition at 5 mM); uncultured archaeon [Suleiman 2019]
- Urea (denaturant); Aspergillus oryzae [Javed 2008]
- Vanillin; Bacillus licheniformis [Ximenes 2010]
- Zn2+; Robillarda sp., Dolabella auricularia, Ruminococcus albus, Rhizopus arrhizus, Thermochaetoides thermophila, Bispora sp. MEY-1, Trichoderma atroviride, uncultured microorganism [Yoshigi 1988, Anzai 1984, Watanabe 1992, Murashima 2002, Li 2003a, Luo 2010, Huang 2017, Cheng 2016]
- Zn2+ (1 mM ZnSO4, 88% inhibition); Bacillus sp. (in: Bacteria) [Fukumori 1985]
- Zn2+ (1 mM, 19% residual activity); Thermochaetoides thermophila [Li 2003b]
- Zn2+ (1 mM, 21% residual activity); Bacillus subtilis [Zafar 2014]
- Zn2+ (1 mM, 64% residual activity); Thermothelomyces thermophilus [Phadtare 2017]
- Zn2+ (1 mM, 78%inhibition); unidentified microorganism [Voget 2006]
- Zn2+ (10 mM, 95% residual activity); Aspergillus terreus [Segato 2017]
- Zn2+ (10 mM, almost 30% loss of activity); Photobacterium panuliri [Deep 2016]
- Zn2+ (2 mM, 65% of initial activity); Citrobacter farmeri [Bai 2016]
- Zn2+ (5 mM, 19% residual activity); Bacillus sp. (in: Bacteria) [Zhang 2012]
- Zn2+ (5 mM, 22% of initial activity); Paenibacillus sp. Y2 [Lee 2017]
- Zn2+ (5 mM, 4.4% loss of activity, substrate: carboxymethyl cellulose; 5 mM, 55% loss of activity, substrate: xylan); Thermochaetoides thermophila [Hua 2018]
- Zn2+ (5 mM, 51% residual activity); Paenibacillus sp. M33 [Kanchanadumkerng 2017]
- Zn2+ (5 mM, no residual activity); Thermosipho sp. LD-2008 [Dipasquale 2014]
- Zn2+ (52% inhibition); Bacillus sp. (in: Bacteria) [Saleem 2008]
- Zn2+ (73% inhibition at 10 mM); uncultured bacterium [Schroeder 2018]
- Zn2+ (74% inhibition at 10 mM); Rhodococcus sp. [Zeng 2018]
- Zn2+ (about 60-80% inhibition at 5-10 mM); uncultured bacterium [Khalili Ghadikolaei 2018]
- Zn2+ (above 5 mM); Brassica napus [Molhoj 2001]
- Zn2+ (complete inhibition at 5 mM); uncultured archaeon [Suleiman 2019]
- Zn2+ (inhibition of cellulose hydrolysis, no inhibition of carboxymethylcellulose hydrolysis); Acetivibrio cellulolyticus [MacKenzie 1982]
- ZnCl2 (47% inhibition); uncultured microorganism [Feng 2007]

References:
[Robson 1989] Robson, L.M.; Chambliss, G.H. Cellulases of bacterial origin (1989), Enzyme Microb. Technol., 11, 626-644.
[Aa 1994] Aa, K.; Flengsrud, R.; Lindahl, V.; Tronsmo, A. Characterization of production and enzyme properties of an endo-beta-1,4-glucanase from Bacillus subtilis CK-2 isolated from compost soil (1994), Antonie van Leeuwenhoek, 66, 319-326.
[Yoshigi 1988] Yoshigi, N.; Taniguchi, H.; Sasaki, T. Purification and properties of a new endo-cellulase from Robillarda sp. Y-20 (1988), Agric. Biol. Chem., 52, 1389-1396.
[Au 1987] Au, K.S.; Chan, K.Y. Purification and properties of the endo-1,4-beta-glucanase from Bacillus subtilis (1987), J. Gen. Microbiol., 133, 2155-2162.
[Uziie 1987] Uziie, M.; Sasaki, T. Purification and properties of cellulase enzymes from Robillarda sp. Y-20 (1987), Enzyme Microb. Technol., 9, 459-465.
[Fukumori 1985] Fukumori, F.; Kudo, T.; Horikoshi, K. Purification and properties of a cellulase from alkalophilic Bacillus sp. No. 1139 (1985), J. Gen. Microbiol., 131, 3339-3345.
[Anzai 1984] Anzai, H.; Nisizawa, K.; Matsuda, K. Purification and characterization of a cellulase from Dolabella auricularia (1984), J. Biochem., 96, 1381-1390.
[Olutiola 1982] Olutiola, P.O. Characterization of cellulase from Humicola lanuginosa (1982), Experientia, 38, 1332-1333.
[MacKenzie 1982] MacKenzie, C.R.; Bilous, D. Location and kinetic properties of the cellulase system of Acetivibrio cellulolyticus (1982), Can. J. Microbiol., 28, 1158-1164.
[Wood 1978] Wood, T.M.; McCrae, S.I. The cellulase of Trichoderma koningii. Purification and properties of some endoglucanase components with special reference to their action on cellulose when acting alone and in synergism with the cellobiohydrolase (1978), Biochem. J., 171, 61-72.
[Kanda 1976] Kanda, T.; Wakabayashi, K.; Nisizawa, K. Purification and properties of an endo-cellulase of avicelase type from Irpex lacteus (Polyporus tulipiferae) (1976), J. Biochem., 79, 977-988.
[Matsumoto 1974] Matsumoto, K.; Endo, Y.; Tamiya, N.; Kano, M.; Miyauchi, K.; Abe, J. Studies on cellulase produced by the phytopathogens. Purification and enzymatic properties of cellulase of Fusarium moniliforme (1974), J. Biochem., 76, 563-572.
[Lew 1974] Lew, F.T.; Lewis, L.N. Purification and properties of cellulase from Phaseolus vulgaris (1974), Phytochemistry, 13, 1359-1366.
[Eriksson 1968] Eriksson, K.E.; Pettersson, G. Studies on cellulolytic enzymes. V. Some structural properties of the cellulase from Penicillium notatum (1968), Arch. Biochem. Biophys., 124, 160-166.
[Harchand 1997] Harchand, R.K.; Singh, S. Characterization of cellulase complex of Streptomyces albaduncus (1997), Basic Microbiol., 37, 93-103.
[Lee 1999] Lee, T.K.; Kim, C.H. Molecular cloning and expression of an endo-beta-1,4-D-glucanase I (avicelase I) gene from Bacillus cellulolyticus K-12 and characterization of the recombinant enzyme (1999), Appl. Biochem. Biotechnol., 80, 121-125.
[Watanabe 1992] Watanabe, Y.; Moriyama, R.; Matsuda, T.; Shimizu, S.; Ohmiya, K. Purification and properties of the endo-1,4-beta-glucanase III from Ruminococcus albus (1992), J. Ferment. Bioeng., 73, 54-57.
[Kim 1995] Kim, C.H. Characterization and substrate specificity of an endo-beta-1,4-D-glucanase I (avicelase I) from an extracellular multienzyme complex of Bacillus circulans (1995), Appl. Environ. Microbiol., 61, 959-965.
[Ohmiya 1995] Ohmiya, Y.; Takeda, T.; Nakamura, S.; Sakai, F.; Hayashi, T. Purification and properties of a wall-bound endo-1,4-beta-glucanase from suspension-cultured poplar cells (1995), Plant Cell Physiol., 36, 607-614.
[Sanwal 1999] Sanwal, S.G.G. Purification and characterization of a cellulase from Catharanthus roseus stems (1999), Phytochemistry, 52, 7-13.
[Akiba 1995] Akiba, S.; Kimura, Y.; Yamamoto, K.; Kumagai, H. Purification and characterization of a protease-resistant cellulase from Aspergillus niger (1995), J. Ferment. Bioeng., 79, 125-130.
[Romaniec 1992] Romaniec, M.P.M.; Fauth, U.; Kobayashi, T.; Huskisson, N.S.; Barker, P.J.; Demain, A.L. Purification and characterization of a new endoglucanase from Clostridium thermocellum (1992), Biochem. J., 283, 69-73.
[Hakamada 2002] Hakamada, Y.; Endo, K.; Takizawa, S.; Kobayashi, T.; Shirai, T.; Yamane, T.; Ito, S. Enzymatic properties, crystallization, and deduced amino acid sequence of an alkaline endoglucanase from Bacillus circulans (2002), Biochim. Biophys. Acta, 1570, 174-180.
[Murashima 2002] Murashima, K.; Nishimura, T.; Nakamura, Y.; Koga, J.; Moriya, T.; Sumida, N.; Yaguchi, T.; Kono, T. Purification and characterization of new endo-1,4-beta-D-glucanases from Rhizopus oryzae (2002), Enzyme Microb. Technol., 30, 319-326.
[Li 2003a] Li, D.C.; Lu, M.; Li, Y.L.; Lu, J. Purification and characterization of an endocellulase from the thermophilic fungus Chaetomium thermophilum CT2 (2003), Enzyme Microb. Technol., 33, 932-937.
[Mawadza 2000] Mawadza, C.; Hatti-Kaul, R.; Zvauya, R.; Mattiasson, B. Purification and characterization of cellulases produced by two Bacillus strains (2000), J. Biotechnol., 83, 177-187.
[Molhoj 2001] Molhoj, M.; Ulvskov, P.; Dal Degan, F. Characterization of a functional soluble form of a Brassica napus membrane-anchored endo-1,4-beta-glucanase heterologously expressed in Pichia pastoris (2001), Plant Physiol., 127, 674-684.
[Baba 2005] Baba, Y.; Shimonaka, A.; Koga, J.; Murashima, K.; Kubota, H.; Kono, T. Purification and characterization of a new endo-1,4-beta-D-glucanase from Beltraniella portoricensis (2005), Biosci. Biotechnol. Biochem., 69, 1198-1201.
[Kim 2005] Kim, J.Y.; Hur, S.H.; Hong, J.H. Purification and characterization of an alkaline cellulase from a newly isolated alkalophilic Bacillus sp. HSH-810 (2005), Biotechnol. Lett., 27, 313-316.
[Saad 2004] Saad, R.R.; Fawzi, E.M. Purification and some properties of an extracellular 1,4-beta-endoglucanase from Trichoderma longibrachiatum (2004), New Egypt. J. Microbiol., 8, 1-9.
[Feng 2007] Feng, Y.; Duan, C.J.; Pang, H.; Mo, X.C.; Wu, C.F.; Yu, Y.; Hu, Y.L.; Wei, J.; Tang, J.L.; Feng, J.X. Cloning and identification of novel cellulase genes from uncultured microorganisms in rabbit cecum and characterization of the expressed cellulases (2007), Appl. Microbiol. Biotechnol., 75, 319-328.
[Lee 2008] Lee, Y.J.; Kim, B.K.; Lee, B.H.; Jo, K.I.; Lee, N.K.; Chung, C.H.; Lee, Y.C.; Lee, J.W. Purification and characterization of cellulase produced by Bacillus amyoliquefaciens DL-3 utilizing rice hull (2008), Biores. Technol., 99, 378-386.
[Ogura 2006] Ogura, J.; Toyoda, A.; Kurosawa, T.; Chong, A.L.; Chohnan, S.; Masaki, T. Purification, characterization, and gene analysis of cellulase (Cel8A) from Lysobacter sp. IB-9374 (2006), Biosci. Biotechnol. Biochem., 70, 2420-2428.
[Voget 2006] Voget, S.; Steele, H.L.; Streit, W.R. Characterization of a metagenome-derived halotolerant cellulase (2006), J. Biotechnol., 126, 26-36.
[Jabbar 2008] Jabbar, A.; Rashid, M.H.; Javed, M.R.; Perveen, R.; Malana, M.A. Kinetics and thermodynamics of a novel endoglucanase (CMCase) from Gymnoascella citrina produced under solid-state condition (2008), J. Ind. Microbiol. Biotechnol., 35, 515-524.
[Javed 2008] Javed, M.R.; Rashid, M.H.; Nadeem, H.; Riaz, M.; Perveen, R. Catalytic and Thermodynamic Characterization of Endoglucanase (CMCase) from Aspergillus oryzae cmc-1 (2008), Appl. Biochem. Biotechnol., 157, 483-497.
[Koga 2008] Koga, J.; Baba, Y.; Shimonaka, A.; Nishimura, T.; Hanamura, S.; Kono, T. Purification and characterization of a new family 45 endoglucanase, STCE1, from Staphylotrichum coccosporum and its overproduction in Humicola insolens (2008), Appl. Environ. Microbiol., 74, 4210-4217.
[Saleem 2008] Saleem, M.; Akhtar, M.S.; Yasmin, R.; Zahid, M.; Malik, N.N.; Afzal, M.; Rajoka, M.I. Production, purification and characterization of beta-1,4-endoglucanase from a novel bacterial strain CTP-09 of a Bacillus sp (2008), Protein Pept. Lett., 15, 402-410.
[Shanmughapriya 2009] Shanmughapriya, S.; Kiran, G.S.; Selvin, J.; Thomas, T.A.; Rani, C. Optimization, purification, and characterization of extracellular mesophilic alkaline cellulase from sponge-associated Marinobacter sp. MSI032 (2009), Appl. Biochem. Biotechnol., 162, 625-640.
[Luo 2010] Luo, H.; Yang, J.; Yang, P.; Li, J.; Huang, H.; Shi, P.; Bai, Y.; Wang, Y.; Fan, Y.; Yao, B. Gene cloning and expression of a new acidic family 7 endo-beta-1,3-1,4-glucanase from the acidophilic fungus Bispora sp. MEY-1 (2010), Appl. Microbiol. Biotechnol., 85, 1015-1023.
[Ximenes 2010] Ximenes, E.; Kim, Y.; Mosier, N.; Dien, B.; Ladisch, M. Inhibition of cellulases by phenols (2010), Enzyme Microb. Technol., 46, 170-176.
[Ximenes 2011] Ximenes, E.; Kim, Y.; Mosier, N.; Dien, B.; Ladisch, M. Deactivation of cellulases by phenols (2011), Enzyme Microb. Technol., 48, 54-60.
[Li 2013a] Li, X.; Yu, H.Y. Characterization of a halostable endoglucanase with organic solvent-tolerant property from Haloarcula sp. G10 (2013), Int. J. Biol. Macromol., 62, 101-106.
[Balasubramanian 2012] Balasubramanian, N.; Toubarro, D.; Teixeira, M.; Simos, N. Purification and biochemical characterization of a novel thermo-stable carboxymethyl cellulase from Azorean isolate Bacillus mycoides S122C (2012), Appl. Biochem. Biotechnol., 168, 2191-2204.
[Zhang 2012] Zhang, G.; Li, S.; Xue, Y.; Mao, L.; Ma, Y. Effects of salts on activity of halophilic cellulase with glucomannanase activity isolated from alkaliphilic and halophilic Bacillus sp. BG-CS10 (2012), Extremophiles, 16, 35-43.
[Balasubramanian 2014] Balasubramanian, N.; Simoes, N. Bacillus pumilus S124A carboxymethyl cellulase; a thermo stable enzyme with a wide substrate spectrum utility (2014), Int. J. Biol. Macromol., 67, 132-139.
[Dipasquale 2014] Dipasquale, L.; Romano, I.; Picariello, G.; Calandrelli, V.; Lama, L. Characterization of a native cellulase activity from an anaerobic thermophilic hydrogen-producing bacterium Thermosipho sp. strain 3 (2014), Ann. Microbiol., 64, 1493-1503.
[Rawat 2015] Rawat, R.; Kumar, S.; Chadha, B.S.; Kumar, D.; Oberoi, H.S. An acidothermophilic functionally active novel GH12 family endoglucanase from Aspergillus niger HO: purification, characterization and molecular interaction studies (2015), Antonie Van Leeuwenhoek, 107, 103-117.
[Boyce 2015] Boyce, A.; Walsh, G. Characterisation of a novel thermostable endoglucanase from Alicyclobacillus vulcanalis of potential application in bioethanol production (2015), Appl. Microbiol. Biotechnol., 99, 7515-7525.
[Yu 2015] Yu, H.; Li, X. Alkali-stable cellulase from a halophilic isolate, Gracilibacillus sp. SK1 and its application in lignocellulosic saccharification for ethanol production (2015), Biomass Bioenergy, 81, 19-25.
[Gaur 2015] Gaur, R.; Tiwari, S. Isolation, production, purification and characterization of an organic-solvent-thermostable alkalophilic cellulase from Bacillus vallismortis RG-07 (2015), BMC Biotechnol., 15, 19.
[Manavalan 2015] Manavalan, T.; Manavalan, A.; Thangavelu, K.P.; Heese, K. Characterization of a novel endoglucanase from Ganoderma lucidum (2015), J. Basic Microbiol., 55, 761-771.
[Zafar 2014] Zafar, M.; Ahmed, S.; Khan, M.I.; Jamil, A. Recombinant expression and characterization of a novel endoglucanase from Bacillus subtilis in Escherichia coli (2014), Mol. Biol. Rep., 41, 3295-3302.
[Xu 2015b] Xu, X.; Li, J.; Zhang, W.; Huang, H.; Shi, P.; Luo, H.; Liu, B.; Zhang, Y., Zhang, Z., Fan, Y.; Yao, B. A neutral thermostable beta-1,4-glucanase from Humicola insolens Y1 with potential for applications in various industries (2015), PLoS One, 10, e0124925.
[Liu 2015] Liu, Y.; Dun, B.; Shi, P.; Ma, R.; Luo, H.; Bai, Y.; Xie, X.; Yao, B. A novel GH7 endo-beta-1,4-glucanase from Neosartorya fischeri P1 with good thermostability, broad substrate specificity and potential application in the brewing industry (2015), PLoS ONE, 10, e0137485.
[Roy 1990] Roy, S. K.; S. K. Dey; S. K. Raha; Chakrabarty, S.L. Purification and properties of an extracellular endoglucanase from Myceliophthora thermophila D-14 (ATCC 48104) (1990), J. Gen. Microbiol., 136, 1967-1971.
[Zhao 2012] Zhao, J.; Shi, P.; Li, Z.; Yang, P.; Luo, H., Bai, Y., Wang, Y.; Yao, B. Two neutral thermostable cellulases from Phialophora sp. G5 act synergistically in the hydrolysis of filter paper (2012), Bioresour. Technol., 121, 404-410.
[Li 2003b] Li, D.; Lu, M.; Li, Y.; Lu, J. Purification and characterization of an endocellulase from the thermophilic fungus Chaetomium thermophilum CT2 (2003), Enzyme Microb. Technol., 33, 932-937 .
[Silva 2013] Silva, J.C.; Guimaraes, L.H.; Salgado, J.C.; Furriel, R.P.; Polizeli, M.L.; Rosa, J.C.; Jorge, J.A. Purification and biochemical characterization of glucose-cellobiose-tolerant cellulases from Scytalidium thermophilum (2013), Folia Microbiol. (Praha), 58, 561-568 .
[Deep 2016] Deep, K.; Poddar, A.; Das, S. Cloning, overexpression, and characterization of halostable, solvent-tolerant novel beta-endoglucanase from a marine bacterium Photobacterium panuliri LBS5T (DSM 27646T) (2016), Appl. Biochem. Biotechnol., 178, 695-709 .
[Huang 2017] Huang, X.M.; Li, Q.Q.; Chen, X.L.; Fan, J.X.; Xu, X.H.; Sun, X.D.; Li, D.Y.; Zhao, H.X. Expression and characteristics of an endoglucanase from Trichoderma atroviride (TaEGII) in Saccharomyces cerevisiae (2017), Appl. Biochem. Biotechnol., 182, 1158-1170 .
[Segato 2017] Segato, F.; Dias, B.; Berto, G.L.; de Oliveira, D.M.; De Souza, F.H.M.; Citadini, A.P.; Murakami, M.T.; Damasio, A.R.L.; Squina, F.M.; Polikarpov, I. Cloning, heterologous expression and biochemical characterization of a non-specific endoglucanase family 12 from Aspergillus terreus NIH2624 (2017), Biochim. Biophys. Acta, 1865, 395-403 .
[Phadtare 2017] Phadtare, P.; Joshi, S.; Satyanarayana, T. Recombinant thermo-alkali-stable endoglucanase of Myceliopthora thermophila BJA (rMt-egl) Biochemical characteristics and applicability in enzymatic saccharification of agro-residues (2017), Int. J. Biol. Macromol., 104, 107-116 .
[Lee 2017] Lee, J.; Seo, G.; An, S.; Kim, H. A cold-active acidophilic endoglucanase of Paenibacillus sp. Y2 isolated from soil in an alpine region (2017), J. Appl. Biol. Chem., 60, 257-263 .
[Kanchanadumkerng 2017] Kanchanadumkerng, P.; Sakka, M.; Sakka, K.; Wiwat, C. Characterization of endoglucanase from Paenibacillus sp. M33, a novel isolate from a freshwater swamp forest (2017), J. Basic Microbiol., 57, 121-131 .
[Lee 2018] Lee, J.P.; Kim, Y.A.; Kim, S.K.; Kim, H. Characterization of a multimodular endo-beta-1,4-glucanase (Cel9K) from Paenibacillus sp. X4 with a potential additive for saccharification (2018), J. Microbiol. Biotechnol., 28, 588-596 .
[You 2016] You, S.; He, Y.; Zhu, B.; Wang, B.; Li, D.; Peng, R.; Yao, Q. Expression, purification, biochemical characterization and structural modeling of an endo-beta-1,4-glucanase from Stachybotrys chartarum in Pichia pastoris (2016), J. Pure Appl. Microbiol., 10, 1-10 .
[Bai 2016] Bai, X.; Yuan, X.; Wen, A.; Li, J.; Bai, Y.; Shao, T. Cloning, expression and characterization of a cold-adapted endo-1, 4-beta-glucanase from Citrobacter farmeri A1, a symbiotic bacterium of Reticulitermes labralis (2016), PeerJ, 2016, e2679 .
[Cheng 2016] Cheng, J.; Huang, S.; Jiang, H.; Zhang, Y.; Li, L.; Wang, J.; Fan, C. Isolation and characterization of a non-specific endoglucanase from a metagenomic library of goat rumen (2016), World J. Microbiol. Biotechnol., 32, 1-8 .
[Ul Haq 2015] Ul Haq, I.; Muneer, B.; Hussain, Z.; Khan, M.; Afzal, S.; Majeed, S.; Akram, F.; Akmal, S. Thermodynamic and saccharification analysis of cloned GH12 endo-1,4-beta-glucanase from Thermotoga petrophila in a mesophilic host (2015), Protein Pept. Lett., 22, 785-794 .
[Zeng 2018] Zeng, X.; Xue, D. Increasing of activity and thermostability of cold active butanol-tolerant endoglucanase from a marine Rhodococcus sp. under high concentrations of butanol condition (2018), 3 Biotech, 8, 265 .
[Suleiman 2019] Suleiman, M.; Schroeder, C.; Klippel, B.; Schaefers, C.; Krueger, A.; Antranikian, G. Extremely thermoactive archaeal endoglucanase from a shallow marine hydrothermal vent from Vulcano Island (2019), Appl. Microbiol. Biotechnol., 103, 1267-1274 .
[de Araujo 2019] de Araujo, E.A.; de Oliveira Neto, M.; Polikarpov, I. Biochemical characterization and low-resolution SAXS structure of two-domain endoglucanase BlCel9 from Bacillus licheniformis (2019), Appl. Microbiol. Biotechnol., 103, 1275-1287 .
[Prajapati 2018] Prajapati, B.P.; Kumar Suryawanshi, R.; Agrawal, S.; Ghosh, M.; Kango, N. Characterization of cellulase from Aspergillus tubingensis NKBP-55 for generation of fermentable sugars from agricultural residues (2018), Biores. Technol., 250, 733-740 .
[Zanchetta 2018] Zanchetta, A.; Dos Santos, A.C.F.; Ximenes, E.; da Costa Carreira Nunes, C.; Boscolo, M.; Gomes, E.; Ladisch, M.R. Temperature dependent cellulase adsorption on lignin from sugarcane bagasse (2018), Biores. Technol., 252, 143-149 .
[Jeng 2019] Jeng, W.Y.; Liu, C.I.; Lu, T.J.; Lin, H.J.; Wang, N.C.; Wang, A.H. Crystal structures of the C-terminally truncated endoglucanase Cel9Q from Clostridium thermocellum complexed with cellodextrins and Tris (2019), ChemBioChem, 20, 295-307 .
[Berto 2019] Berto, G.L.; Velasco, J.; Tasso Cabos Ribeiro, C.; Zanphorlin, L.M.; Noronha Domingues, M.; Tyago Murakami, M.; Polikarpov, I.; de Oliveira, L.C.; Ferraz, A.; Segato, F. Functional characterization and comparative analysis of two heterologous endoglucanases from diverging subfamilies of glycosyl hydrolase family 45 (2019), Enzyme Microb. Technol., 120, 23-35 .
[Khalili Ghadikolaei 2018] Khalili Ghadikolaei, K.; Gharechahi, J.; Haghbeen, K.; Akbari Noghabi, K.; Hosseini Salekdeh, G.; Shahbani Zahiri, H. A cold-adapted endoglucanase from camel rumen with high catalytic activity at moderate and low temperatures an anomaly of truly cold-adapted evolution in a mesophilic environment (2018), Extremophiles, 22, 315-326 .
[Basit 2018] Basit, A.; Liu, J.; Miao, T.; Zheng, F.; Rahim, K.; Lou, H.; Jiang, W. Characterization of two endo-beta-1, 4-xylanases from Myceliophthora thermophila and their saccharification efficiencies, synergistic with commercial cellulase (2018), Front. Microbiol., 9, 233 .
[Chen 2018b] Chen, C.C.; Gao, G.J.; Kao, A.L.; Tsai, Z.C. Bi-functional fusion enzyme (EG-M-Xyn)EG-M-Xyn displaying endoglucanase and xylanase activities and its utility in improving lignocellulose degradation (2018), Int. J. Biol. Macromol., 111, 722-729 .
[Hua 2018] Hua, C.; Li, W.; Han, W.; Wang, Q.; Bi, P.; Han, C.; Zhu, L. Characterization of a novel thermostable GH7 endoglucanase from Chaetomium thermophilum capable of xylan hydrolysis (2018), Int. J. Biol. Macromol., 117, 342-349 .
[Zhao 2018] Zhao, J.; Guo, C.; Zhang, L.; Tian, C. Biochemical and functional characterization of a novel thermoacidophilic, heat and halo-ionic liquids tolerant endo-beta-1,4-glucanase from saline-alkaline lake soil microbial metagenomic DNA (2018), Int. J. Biol. Macromol., 118, 1035-1044 .
[Li 2018b] Li, W.; Ji, P.; Zhou, Q.; Hua, C.; Han, C. Insights into the synergistic biodegradation of waste papers using a combination of thermostable endoglucanase and cellobiohydrolase from Chaetomium thermophilum (2018), Mol. Biotechnol., 60, 49-54 .
[Li 2018c] Li, L.; Huang, C.; Zhao, F.; Deng, T.; Lin, Y.; Zheng, S.; Liang, S.; Han, S. Improved production and characterization of Volvariella volvacea endoglucanase 1 expressed in Pichia pastoris (2018), Protein Expr. Purif., 152, 107-113 .
[Schroeder 2018] Schroeder, C.; Burkhardt, C.; Busch, P.; Schirrmacher, G.; Claren, J.; Antranikian, G. Characterization of a theme C glycoside hydrolase family 9 endo-beta-glucanase from a biogas reactor metagenome (2018), Protein J., 37, 454-460 .
[Ma 2020] Ma, L.; Aizhan, R.; Wang, X.; Yi, Y.; Shan, Y.; Liu, B.; Zhou, Y.; Lue, X. Cloning and characterization of low-temperature adapted GH5-CBM3 endo-cellulase from Bacillus subtilis 1AJ3 and their application in the saccharification of switchgrass and coffee grounds (2020), AMB Express, 10, 42.
[Zhao 2021] Zhao, X.; Liu, L.; Deng, Z.; Liu, S.; Yun, J.; Xiao, X.; Li, H. Screening, cloning, enzymatic properties of a novel thermostable cellulase enzyme, and its potential application on water hyacinth utilization (2021), Int. Microbiol., 24, 337-349.